Operon: yegRZ
Species: Escherichia coli K-12 MG1655
Database: RegulonDB 14.5
Location: 2167602-2168306, reverse strand
Promoter sequences: the transcription start is the capital letter

Genes in order:
1. yegR (b2085): uncharacterized protein YegR
2. G7121 (b2084)
3. yegZ (b2083): phage protein D

Transcription units:
- yegR, G7121, yegZ, from promoter yegRp (sigma70), start -43 from yegR, sequence ttgtacagaacatttattataatcctattcaattataataatcatgccattattatatttAaacactagagagtgtcgttg; activated by EvgA-phosphorylated. Weak evidence, PMID 12694615, 29468195.
